Reaction: a cellodextrin + H2O = 2 beta-cellobiose
Not balanced or not checked.

The same reaction in each source database:
- ModelSEED: H2O + Cellodextrins = 2 beta-Cellobiose

Names: cellulose 1,4-beta-cellobiosidase (reducing end); cellulose 1,4-beta-cellobiosidase (non-reducing end)
EC numbers: 3.2.1.176 (cellulose 1,4-beta-cellobiosidase (reducing end)); 3.2.1.91 (cellulose 1,4-beta-cellobiosidase (non-reducing end))
Source identifiers: ModelSEED rxn45962
MetaNetX MNXR186607
